TCPA
Type: synthetic organic

Targets:
A1 receptor [ADORA1] (agonist, selective; pKi 8.6; human; PMID 12672250)
A2A receptor [ADORA2A] (agonist, selective; pKi 6.7; human; PMID 12672250)
A2B receptor [ADORA2B] (agonist, selective; pKi 5.0; human; PMID 9384502)
A3 receptor [ADORA3] (agonist, selective; pKi 6.2; human; PMID 12672250)